STK17B: pathway-derived functional interactions
Reactome functional interaction network. Organism: Homo sapiens.

- STK17B is acted on by [expression control] TAF1.